# Cldn1 (claudin 1)

Organism: Mus musculus
Source: PhosphoSitePlus regulatory sites

Modified sites with a known effect (1):
- T203 phosphorylation: PRPYPKPtPSSGKDY | function: intracellular localization | PMID 15051488

Protein type: Cytoskeletal; Membrane protein, integral; Membrane protein, multi-pass
UniProt: O88551
